A compound

## Properties
- Formula: C15H12N2O
- Exact mass: 236.095
- Mol weight: 236.2686

The compound described above: alpha-(p-Methoxyphenyl)-3-pyridineacrylonitrile
KEGG compound C14904

## Cross-references
- PubChem: 17395902
- ChEBI: 79430
- NIKKAJI: J2.790.419J
